GDF5-AS1 (Homo sapiens): relations recorded in Comparative Toxicogenomics Database

GDF5-AS1 is affected by valproic acid [PMID 29154799].